IL1B+IL1R2+IL1RAP
Organism: Homo sapiens

Ligands in cell-cell communication lists:
IL1A (Interleukin-1 alpha): listed by CellPhoneDB (via LIANA), OmniPath ligrecextra
IL1B (Interleukin-1 beta): listed by CellPhoneDB (via LIANA), OmniPath ligrecextra
IL1RN (Interleukin-1 receptor antagonist protein): listed by CellPhoneDB (via LIANA), OmniPath ligrecextra